Curated chemical-gene interactions, Comparative Toxicogenomics Database
Organism: Cyprinus carpio

The compound results in increased expression of mRNA:
- SLC30A1A (PMID 16627006)

Interactions in context:
- [the compound results in increased abundance of Zinc] inhibits the reaction [[Arsenic Trioxide results in increased abundance of Arsenic] which results in decreased activity of CAT protein] (PMID 34571403)
- [the compound results in increased abundance of Zinc] inhibits the reaction [[Arsenic Trioxide results in increased abundance of Arsenic] which results in increased expression of MAPK1 protein] (PMID 34571403)
- [the compound results in increased abundance of Zinc] promotes the reaction [[Arsenic Trioxide results in increased abundance of Arsenic] which results in increased expression of MAPK1 mRNA] (PMID 34571403)
- [the compound results in increased abundance of Zinc] inhibits the reaction [[Arsenic Trioxide results in increased abundance of Arsenic] which results in increased expression of MAPK3 mRNA] (PMID 34571403)
- [the compound results in increased abundance of Zinc] inhibits the reaction [[Arsenic Trioxide results in increased abundance of Arsenic] which results in increased expression of MAPK3 protein] (PMID 34571403)
- [the compound results in increased abundance of Zinc] inhibits the reaction [[Arsenic Trioxide results in increased abundance of Arsenic] which results in increased expression of MYD88 mRNA] (PMID 34571403)
- [the compound results in increased abundance of Zinc] inhibits the reaction [[Arsenic Trioxide results in increased abundance of Arsenic] which results in increased expression of NOS2B mRNA] (PMID 34571403)
- [the compound results in increased abundance of Zinc] inhibits the reaction [[Arsenic Trioxide results in increased abundance of Arsenic] which results in decreased expression of SLC30A5 mRNA] (PMID 34571403)
- [the compound results in increased abundance of Zinc] inhibits the reaction [[Arsenic Trioxide results in increased abundance of Arsenic] which results in increased expression of SLC39A10 mRNA] (PMID 34571403)
- [the compound results in increased abundance of Zinc] inhibits the reaction [[Arsenic Trioxide results in increased abundance of Arsenic] which results in increased expression of SLC39A8 mRNA] (PMID 34571403)
- [the compound results in increased abundance of Zinc] inhibits the reaction [[Arsenic Trioxide results in increased abundance of Arsenic] which results in increased expression of TNFA mRNA] (PMID 34571403)

Effects on cell and tissue processes:
- [the compound results in increased abundance of Zinc] inhibits the reaction [[[Arsenic Trioxide results in increased abundance of Arsenic] which results in increased detection of oxidative stress] which results in increased abundance of Malondialdehyde], in Gills (PMID 34571403)
- [the compound results in increased abundance of Zinc] inhibits the reaction [[Arsenic Trioxide results in increased abundance of Arsenic] which affects glutathione metabolic process], in Gills (PMID 34571403)
- [the compound results in increased abundance of Zinc] inhibits the reaction [[Arsenic Trioxide results in increased abundance of Arsenic] which results in decreased superoxide dismutase activity], in Gills (PMID 34571403)

Compound: zinc chloride (MeSH C016837)
